Fam3c mouse PMID:37226685
Organism: Mus musculus
Type: Gene Ontology causal activity model

Activities:
1. activity of Fam3c [direct assay: PMID 37226685]
   occurs in: keratinocyte [PMID 37226685]
   is causally upstream of or within epidermal cell differentiation [direct assay: PMID 37226685]

2. activity of Fam3c [mutant phenotype: PMID 37226685]
   occurs in: keratinocyte [PMID 37226685]
   is causally upstream of or within inflammatory response [mutant phenotype: PMID 37226685]

3. activity of Fam3c [direct assay: PMID 37226685]
   is causally upstream of or within neutrophil differentiation [direct assay: PMID 37226685]

4. activity of Fam3c [mutant phenotype: PMID 37226685]
   is causally upstream of or within ERK1 and ERK2 cascade [mutant phenotype: PMID 37226685]

5. activity of Fam3c [mutant phenotype: PMID 37226685]
   is causally upstream of or within phosphatidylinositol 3-kinase/protein kinase B signal transduction [mutant phenotype: PMID 37226685]

6. activity of Fam3c [mutant phenotype: PMID 37226685]
   is causally upstream of or within regulation of catalytic activity [mutant phenotype: PMID 37226685]

7. activity of Fam3c [direct assay: PMID 37226685]
   is causally upstream of or within keratinocyte proliferation [direct assay: PMID 37226685]

8. activity of Fam3c [direct assay: PMID 37226685]
   is causally upstream of or within gene expression [direct assay: PMID 37226685]

9. activity of Fam3c [direct assay: PMID 37226685]
   is causally upstream of or within serine phosphorylation of STAT protein [direct assay: PMID 37226685]

10. cytokine activity, enabled by Fam3c [direct assay: PMID 37226685]

Gene products: Fam3c